Pathway figure: Overview of the principal metabolic pathways for erythritol and CA production in Y
Paper: A novel strain of Yarrowia lipolytica as a platform for value-added product synthesis from glycerol. Aleksandra M. Mirończuk, et al. Biotechnol Biofuels. 2016;9(1):180. PMC5009880, F1
Possible Homo sapiens genes, matched automatically to the figure's text: WDTC1

Caption: Overview of the principal metabolic pathways for erythritol and CA production in Y. lipolytica. In Y. lipolytica, glycerol is assimilated via phosphorylation by a glycerol kinase and subsequently is dehydrogenased to dihydroxyacetone phosphate by glycerol-3-P dehydrogenase. Then, the erythritol is synthetized via a pentose phosphate pathway in response to high osmotic stress. Citric acid synthesis occurs in mitochondria in the TCA cycle
